Data on one enzyme class from the literature (BRENDA)

Matthews, M.L.; Krest, C.M.; Barr, E.W.; Vaillancourt, F.H.; Walsh, C.T.; Green, M.T.; Krebs, C.; Bollinger, J.M. Substrate-triggered formation and remarkable stability of the C-H bond-cleaving chloroferryl intermediate in the aliphatic halogenase, SyrB2 (2009), Biochemistry, 48, 4331-4343 .
Organisms: Pseudomonas syringae pv. syringae
Substrates and products: ATP + L-threonine + holo-[L-threonyl-carrier protein] -> AMP + diphosphate + L-threonyl-[L-threonyl-carrier protein]
Function: physiological function (L-Thr-charged SyrB1 is the native substrate of SyrB2. Without an appended amino acid, SyrB1 does not trigger formation of the chloroferryl intermediate state in SyrB2. SyrB1 charged either by L-Thr or by any of several non-native amino acids does trigger the reaction by as much as 8000fold (for L-Thr-S-SyrB1). Triggering efficacy is sensitive to the structures of both the amino acid and the carrier protein, being diminished by 5-20fold when the native L-Thr is replaced by another amino acid and by about 40-fold when SyrB1 is replaced by a heterologous carrier protein, CytC2)

Vaillancourt, F.H.; Yin, J.; Walsh, C.T. SyrB2 in syringomycin E biosynthesis is a nonheme FeII alpha-ketoglutarate- and O2-dependent halogenase (2005), Proc. Natl. Acad. Sci. USA, 102, 10111-10116 .
Organisms: Pseudomonas syringae pv. syringae
Substrates and products: (L-threonyl)adenylate + holo-[L-threonyl-carrier protein] -> AMP + L-threonyl-[L-threonyl-carrier protein]; ATP + L-serine + holo-[L-threonyl-carrier protein] -> AMP + diphosphate + L-seryl-[L-threonyl-carrier protein]; ATP + L-threonine -> diphosphate + (L-threonyl)adenylate; ATP + L-threonine + holo-[L-threonyl-carrier protein] -> AMP + diphosphate + L-threonyl-[L-threonyl-carrier protein]; less than 1% of the activity with L-Thr: 4-Cl-L-Thr, D-Thr, L-Ile, D-Ser (less than 1% of the activity with L-Thr each)
KM: 3.1 mM for L-threonine (pH not specified in the publication, temperature not specified in the publication); 7.7 mM for L-serine (pH not specified in the publication, temperature not specified in the publication)
kcat: 0.02 s-1 for L-serine (pH not specified in the publication, temperature not specified in the publication); 0.485 s-1 for L-threonine (pH not specified in the publication, temperature not specified in the publication)
kcat/KM: 0.002 mM-1 s-1 for L-serine (pH not specified in the publication, temperature not specified in the publication); 0.16 mM-1 s-1 for L-threonine (pH not specified in the publication, temperature not specified in the publication)
Subunits: x * 66000, SDS-PAGE
Cloning: expression in Escherichioa coli
Purification: recombinant His-tagged protein

Sattely, E.; Walsh, C. A latent oxazoline electrophile for N-O-C bond formation in pseudomonine biosynthesis (2008), J. Am. Chem. Soc., 130, 12282-12284 .
Organisms: Pseudomonas entomophila
Substrates and products: ATP + L-threonine + holo-[L-threonyl-carrier protein] -> AMP + diphosphate + L-threonyl-[L-threonyl-carrier protein]
Function: physiological function (in addition to the activation of L-Thr, PmsD is capable of promoting both amide coupling, and subsequent cyclodehydration)
Cloning: expression in Escherichia coli

Enzyme: EC 6.2.1.70: L-threonine-[L-threonyl-carrier protein] ligase.
MetaCyc pathways: acinetobactin biosynthesis; antimycin biosynthesis; bacillibactin biosynthesis; mycobactin biosynthesis; pseudomonine biosynthesis
Matthews 2009, Protein: syrB1 (Q52400)
Matthews 2009, Names used: syrB1
Vaillancourt 2005, Protein: syrB1 (Q52400)
Vaillancourt 2005, Names used: syrB1; syringomycin biosynthesis enzyme 1
Sattely 2008, Names used: pmsD